Receptor: SLCO1B1
Organism: Homo sapiens
Protein name: Solute carrier organic anion transporter family member 1B1

Ligands in cell-cell communication lists:
Cholic acid: listed by MetaLinksDB; metabolite activation; score 918
Estrone sulfate: listed by MetaLinksDB; metabolite inhibition
Glycocholic acid: listed by MetaLinksDB; metabolite activation; score 915
Lithocholic acid: listed by MetaLinksDB; metabolite activation; score 771
Lithocholyltaurine: listed by MetaLinksDB; metabolite activation; score 727
Lovastatin: listed by MetaLinksDB; metabolite inhibition; score 744
Simvastatin: listed by MetaLinksDB; metabolite inhibition; score 859
Stigmasterol: listed by MetaLinksDB; metabolite activation; score 700
Taurochenodesoxycholic acid: listed by MetaLinksDB; metabolite activation; score 915
Ursodeoxycholic acid: listed by MetaLinksDB; metabolite inhibition; score 947